Modular pathway rewiring of Saccharomyces cerevisiae enables high-level production of L-ornithine
Modular pathway rewiring of Saccharomyces cerevisiae enables high-level production of L-ornithine. Jiufu Qin, et al. Nat Commun. 2015;6:8224. PMC4569842, F1

Genes or proteins subject to overexpression are shown in red font, while those subject to downregulation or deletion are shown in green and blue, respectively. Solid arrows represent single reaction steps, while the dashed arrows represent multiple reaction steps. The green arrows represent the related genes or proteins subject to downregulation, while the red arrows indicate that the related genes or proteins are subject to overexpression. The blue arrows indicate that the related genes are subject to deletion. CAR1, arginase; CAR2, L-ornithine transaminase; ARG3, ornithine carbamoyltransferase; ARG2, glutamate N-acetyltransferase; ARG5,6, acetylglutamate kinase and N-acetyl-gamma-glutamyl-phosphate reductase; ARG7, mitochondrial ornithine acetyltransferase; ARG8, acetylornithine aminotransferase; MLS-argJCg, ornithine acetyltransferase from C. glutamicum located to the mitochondria of S. cerevisiae; MLS-argBCg, acetylglutamate kinase from C. glutamicum located to the mitochondria of S. cerevisiae; argAEc, glutamate N-acetyltransferase from E. coli; argBEc, acetylglutamate kinase from E. coli; argCCg, N-acetyl-gamma-glutamyl-phosphate reductase from C. glutamicum; argDCg, acetylornithine aminotransferase from C. glutamicum; argJCg, ornithine acetyltransferase from C. glutamicum; ORT1, ornithine transporter of the mitochondrial inner membrane; AGC1, glutamate uniporter; ODC1, transporter of α-ketodicarboxylate or α-ketoglutarate of the mitochondrial inner membrane; GDH1, NADP+-dependent glutamate dehydrogenase; GDH3, NADP+-dependent glutamate dehydrogenase; GLT1, NAD+-dependent glutamate synthase; GLN1, glutamine synthetase; GDH2, NAD+-dependent glutamate dehydrogenase; CIT1, citrate synthase; PYC2, pyruvate carboxylase isoform; ACO2, putative mitochondrial aconitase isozyme; IDP1, mitochondrial NADP+-specific isocitrate dehydrogenase; PDA1, E1 alpha subunit of the pyruvate dehydrogenase (PDH) complex; PDA1[S313A], PDA1 with mutation S313A; KGD2, dihydrolipoyl transsuccinylase; MTH1-ΔT, truncated version of MTH1; Ndi1p, NADH:ubiquinone oxidoreductase. TCA, tricarboxylic acid cycle; EMP, the glycolysis pathway; HXT, hexose transporter; AOX, NADH alternative oxidase; Q, ubiquinone. Respiratory chain (complexes III–IV) in the mitochondrial inner membrane is shown as a rectangle, while the ATP synthase (complex V) is shown as a square. Orn, L-ornithine; Glu, L-glutamate; Gln, L-glutamine; Arg, L-arginine; Cit, L-citrulline; Pro, L-proline; ACTGlu, N-acetyl-L-glutamate; ACTGlu-P, N-acetylglutamyl-P; ACTGlu-SA, N-acetylglutamate semialdehyde; ACTOrn, N-acetylornithine; AKG, α-ketoglutarate; CIT, citrate; ACO, aconitate; ICI, isocitrate; OAA, oxaloacetate; AcCoA, acetyl CoA; PYR, pyruvate; SUCC, succinyl-CoA; EtOH, ethanol; ALD, acetaldehyde; Glc, glucose.

Automatic matches of the figure's words to Homo sapiens gene names (unchecked): ODC1, CIT, PDA1, ACO2, ARG2
